Curated chemical-gene interactions, Comparative Toxicogenomics Database
Organism: Caenorhabditis elegans

The compound results in increased expression of mRNA:
- cyp-35A2, cyp-35A3, cyp-35A4, cyp-35A5, cyp-35C1 (PMID 26987796)

Interactions in context:
- [CYP-35A3 protein co-treated with CYP-35A4 protein] affects the susceptibility to the compound (PMID 26987796)

Effects on cell and tissue processes:
- [[CYP-35A3 protein co-treated with CYP-35A4 protein] affects the susceptibility to the compound] which affects hatching, in Ovum (PMID 26987796)

Compound: Imidazoles (MeSH D007093)
